Disease: X-linked immunodeficiency with magnesium defect, Epstein-Barr virus infection, and neoplasia
KEGG disease H03075
Category: Immune system disease

X-linked immunodeficiency with magnesium defect, Epstein-Barr virus infection, and neoplasia (XMEN) is a primary immunodeficiency caused by mutations in MAGT1 and characterized by chronic Epstein-Barr virus (EBV) infection, EBV-driven lymphoma, CD4 T-cell lymphopenia, and dysgammaglobulinemia. MAGT1 encodes magnesium transporter 1, which plays a critical role in maintaining basal intracellular free magnesium levels. It has been reported that MAGT1 regulates T-cell activation through magnesium influx across the plasma membrane.

Genes:
MAGT1 (magnesium transporter 1)

Classification:
Human diseases in ICD-11 classification > 04 Diseases of the immune system > Primary immunodeficiencies > 4A01  Primary immunodeficiencies due to disorders of adaptive immunity

Cross-references:
ICD-11: 4A01.1Y
OMIM: 300853

References:
Chaigne-Delalande B et al. Mg2+ regulates cytotoxic functions of NK and CD8 T cells in chronic EBV infection through NKG2D. Science 341:186-91 (2013) doi:10.1126/science.1240094
Dhalla F et al. Identification of a novel mutation in MAGT1 and progressive multifocal leucoencephalopathy in a 58-year-old man with XMEN disease. J Clin Immunol 35:112-8 (2015) doi:10.1007/s10875-014-0116-2
Li FY et al. Second messenger role for Mg2+ revealed by human T-cell immunodeficiency. Nature 475:471-6 (2011) doi:10.1038/nature10246
